Pathway figure: Biosynthesis of 4-quinolones of Pseudomonas aeruginosa
Paper: Bacterial Alkyl-4-quinolones: Discovery, Structural Diversity and Biological Properties. Muhammad Saalim, et al. Molecules. 2020 Dec;25(23):5689. PMC7731028, Figure 4

Caption: Biosynthesis of 4-quinolones of Pseudomonas aeruginosa. (A) PqsA catalyzes the activation of AA to Ant-CoA. The decarboxylative coupling reaction of Ant-CoA with malonyl-CoA is catalyzed by PqsD. Hydrolysis of the resulting thioester by PqsE leads to 2-ABA, which is the precursor for the subsequent reactions to DHQ, HQNO, HHQ and PQS. Intermediates and products of the alkylquinolone biosynthetic pathway: AA, anthranilic acid; CoASH, Coenzyme A; Ant-CoA, anthraniloyl-coenzyme; malonyl-CoA; 2-ABA-CoA, 2′-aminobenzoylacetyl-CoA; 2-ABA, 2′-aminobenzoylacetate; DHQ, dihydroxyquinoline; 2-AA, 2′-aminoacetophenone; 2-HABA, 2′-hydroxylaminobenzoylacetate; HQNO, 4-hydroxy-2-heptylquinoline-N-oxide; HHQ, 4-hydroxy-2-heptylquinoline; PQS, Pseudomonas Quinolone Signal. (B) shows the gene clusters encoding for enzymes responsible for the biosynthesis of quinolones in Pseudomonas aeruginosa and Burkholderia ambifaria.
